Organism: Rattus norvegicus
Assembly: Heterodimer

Components:
- Cdk1 (Cyclin-dependent kinase 1, UniProt P39951), 1 copy
- Ccna1 (Cyclin-A1, UniProt Q6AY13), 1 copy

EC: 2.7.11.22, 2.7.11.23
Evidence: biological system reconstruction evidence based on inference from background scientific knowledge used in manual assertion (ECO:0005547)

Complex: Cyclin A1-CDK1 complex
Complex Portal accession: CPX-2063

Essential for spermatogenesis, essential for passage of spermatocytes into meiosis I. Overexpression enhances S phase entry consistent with an oncogenic function. Complex formation enables substrate binding to the kinase, leads to a rearrangement of the catalytic site and exposes Thr-161 of CDK1 for phosphorylation and subsequent activation.

Gene Ontology: cyclin A1-CDK1 complex (GO:0097121); spermatogenesis (GO:0007283); regulation of meiotic cell cycle (GO:0051445)